# SGK3 (serum/glucocorticoid regulated kinase family member 3)

Organism: Homo sapiens
Source: iPTMnet

Substrates (phosphorylation sites) (6):
- FLII (FLII actin remodeling protein): S436 (neXtProt); T818 (neXtProt); S436 (SIGNOR); T818 (SIGNOR); S436 (UniProt); T818 (UniProt); PMID 19293151
- FOXO3 (forkhead box O3): S253 (SIGNOR); PMID 11154281
- GSK3A (glycogen synthase kinase 3 alpha): S21 (HPRD); S21 (SIGNOR); PMID 11035810, 11749387, 11884598, 12054501, 18691976, 19413330, 16543730
- GSK3B (glycogen synthase kinase 3 beta): S21 (HPRD); S9 (HPRD); S9 (neXtProt); S9 (SIGNOR); S9 (UniProt); PMID 12054501, 18691976, 18669648, 16543730
- ITCH (itchy E3 ubiquitin protein ligase): S450 (UniProt); T385 (UniProt); PMID 16888620
- NEDD4L (NEDD4 like E3 ubiquitin protein ligase): S448 (neXtProt); PMID 15044175, 15496163
